# PPM1B
Organism: Homo sapiens
Modification: phosphorylation
Protein name: Protein phosphatase 1B

Substrates and sites (the sources may list a subunit or partner of the modifying enzyme):
CDK9: Thr186 [SIGNOR; PMID 18829461]
IKBKB: Ser177 [SIGNOR; PMID 18930133]; Ser181 [SIGNOR; PMID 18930133]